Centella asiatica extract
Rattus norvegicus, Comparative Toxicogenomics Database, MeSH C526146

Centella asiatica extract results in increased expression of protein:
- Cat (PMID 12859423)

Interactions in context:
- Centella asiatica extract inhibits the reaction [sodium arsenite results in decreased activity of ALAD protein] (PMID 16389662)
- Centella asiatica extract inhibits the reaction [sodium arsenite results in decreased activity of CAT protein] (PMID 16389662)

Effects on cell and tissue processes:
- Centella asiatica extract promotes the reaction [sodium arsenite results in decreased glutathione biosynthetic process], in Liver (PMID 16389662)
- Centella asiatica extract inhibits the reaction [sodium arsenite results in increased lipid catabolic process], in Brain (PMID 16389662)
- Centella asiatica extract inhibits the reaction [sodium arsenite results in increased lipid catabolic process], in Liver (PMID 16389662)
- Centella asiatica extract inhibits the reaction [sodium arsenite results in decreased superoxide dismutase activity], in Brain (PMID 16389662)
